# NPS signalling
Organism: Mus musculus
Source: CellChatDB v2

Ligand -> receptor pairs (+ joins subunits):
- Nps -> Npsr1 (secreted signaling; PMID 19732772)

Ligand-side genes: Nps (Neuropeptide S)
Receptor genes: Npsr1 (Neuropeptide S receptor)